Type: complex
Organism: Homo sapiens

Curated causal relations that act on it:
F3 (Tissue factor) is a component of [this complex].
  Evidence (PMID 32665005; Homo sapiens, blood plasma): During vascular injury, TF is exposed to the blood, where it functions as a cofactor for the circulating zymogen factor VII (FVII). This TF:FVIIa complex can then bind and activate either factor IX (FIX) or factor X (FX), triggering a cascade that generates fibrin and activates platelets, resulting in a hemostatic plug at the site of injury.

F7 (Coagulation factor VII) is a component of [this complex].
  Evidence (PMID 32665005; Homo sapiens, blood plasma): During vascular injury, TF is exposed to the blood, where it functions as a cofactor for the circulating zymogen factor VII (FVII). This TF:FVIIa complex can then bind and activate either factor IX (FIX) or factor X (FX), triggering a cascade that generates fibrin and activates platelets, resulting in a hemostatic plug at the site of injury.

Regulated entity: Factor FVIIa:TF
Identifier: SIGNOR-C319
Members: F7, F3